RHEA:61416: (+)-cis,trans-nepetalactol synthase

Enzyme classification: EC 5.5.1.34, (+)-cis,trans-nepetalactol synthase
Equation: (S)-8-oxocitronellyl enol = cis-trans-nepetalactol
Left side:
- (S)-8-oxocitronellyl enol: CHEBI:144481; formula C10H16O2, charge 0; SMILES C/C(C=O)=C\CC[C@H](C)/C=C/O
Right side:
- cis-trans-nepetalactol: CHEBI:71494; formula C10H16O2, charge 0; SMILES CC1=COC(O)[C@H]2[C@@H]1CC[C@@H]2C
Reaction SMILES (left to right): C/C(C=O)=C\CC[C@H](C)/C=C/O>>[H][C@]12CC[C@H](C)[C@@]1([H])C(O)OC=C2C
Status: approved, chemically balanced.
Cross-references: MetaCyc RXN-20744; KEGG R12520

Enzymes curated in Swiss-Prot (2 proteins, 1 organisms):
- Nepeta racemosa (Catmint) (Raceme catnip): NEPS1, (+)-cis,trans-nepetalactol synthase NEPS1 (A0A3Q8GL18; physiological direction left-to-right; experimental; PMID:30531909, PMID:30664302); NEPS2, (+)-cis,trans-nepetalactol synthase NEPS2 (A0A3Q8GYY4; physiological direction left-to-right; experimental; PMID:30531909, PMID:30664302)

Literature: PMID:30664302, PMID:30531909
